Pathway figure: Signaling pathways involved in ferroptosis regulation
Paper: Ferroptosis in hepatocellular carcinoma, from mechanism to effect. Shuang Jiang, et al. Front Oncol. 2024;14(NA). PMC10952836, F1
Possible Homo sapiens genes, matched automatically to the figure's text: ADA, ACSL4, LPCAT3, SLC3A2, GPX4, SLC7A11, PSS, STEAP3, TEAD2

Caption: Signaling pathways involved in ferroptosis regulation. AA, Arachidonic acid; AdA, Adrenoic acid; LPCAT3, Lysophosphatidylcholine acyltransferase 3; PEs, Containing phosphatidylethanolamine from AA or AdA; Glu, Glutamate; Cys, Cysteine; System Xc-, Cystine/glutamate countertransporter system Xc; SLC7A11, Solute carrier family 7 member 11; SLC3A2, Solute carrier family 3 member 2; GLS2, Glutaminase 2; GSH, Glutathione; GPX4, Glutathione peroxidase 4; GSSG, Oxidised glutathione; NAD(P)H, Nicotinamide adenine dinucleotide (phosphate); RSL3, GPX4 inhibitor; FIN56, Ferroptosis inducers; ATF3, Activatingtranscriptionfactor 3; ATF4, Activatingtranscriptionfactor 4; BACH1, Basic leucine zipper transcription factor 1; PRC1, Protein regulator of cytokinesis 1; BECN1, Recombinant Human Beclin 1; BAP1, BRCA1-associated protein 1; Keap1, Kelch-like ECH-associated protein 1; NRF2, Nuclear factor erythroid-derived 2; MT-1G, Metallothionein; CoQ10H2, Ubiquinol; CoQ10, Coenzyme Q10; FSP1, Ferroptosis suppressor protein 1; HDLBP, High-density lipoprotein binding protein; IFN, Type-I interferon; DHODH, Dihydroorotate dehydrogenase; GTP, Guanosine triphosphate; GCH1, Guanosine triphosphate cyclohydrolase 1; BH4, Tetrahydrobiopterin; TFR1, Transferrin receptor 1; STEAP3, Six-transmembrane epithelial antigen of the prostate3; NCOA4, Nuclear receptor coactivator 4; FTH, Ferritin heavy chain; FTL, Ferritin light chain; HO-1, Heme oxygenase-1; CISD1, CDGSH iron-sulfur domain 1; CP, Ceruloplasmin; PCBP1, Poly C binding protein 1; ABCB6, ATP-binding cassette sub-family B member 6; YAP, Yes-associated protein; TEAD2, Transcriptional enhanced associate domain 2; DMT1, Divalent metal transporter1; ROS, Reactive oxygen species; DHA, Dihydroartemisinin; BSO, Auranofin and buthionine sulfoxide; HDACi, Histone deacetylase inhibitor; DSF/Cu, Disulfiram/copper
